Pathway: protein lipoylation via endogenous pathway
Organism: Polynucleobacter asymbioticus (strain DSM 18221 / CIP 109841 / QLW-P1DMWA-1) (Polynucleobacter necessarius subsp. asymbioticus)

Class: Protein modification

Sub-pathway: protein N(6)-(lipoyl)lysine from octanoyl-[acyl-carrier-protein]
Step 1 of 2: Octanoyltransferase, gene lipB (Pnuc_1962), UniProt A4T0B0, EC 2.3.1.181
  octanoyl-[ACP] + L-lysyl-[protein] = N(6)-octanoyl-L-lysyl-[protein] + holo-[ACP] + H(+) [RHEA:17665]
  Location: Cytoplasm
  Evidence for the pathway: by sequence model
